Organism: Homo sapiens
Source: CORUM
Purification: anti bait coimmunoprecipitation; electrophoretic mobility supershift assay
Reference: PMID 1531040

Subunits (3):
- E2F1 (E2F transcription factor 1): Transcription factor E2F1
- CCNA2 (cyclin A2): Cyclin-A2
- RBL1 (RB transcriptional corepressor like 1): Retinoblastoma-like protein 1

Complex: E2F1-p107-cyclinA complex
p107 forms a complex with E2F1 and cyclin A in the S phase of the cell cycle.
Functions: mitotic S phase; regulation of DNA-templated transcription; regulation of RNA biosynthetic process
